# CDIPT, CDP-diacylglycerol--inositol 3-phosphatidyltransferase (Macaca mulatta)

Lipid-related gene in the LIPID MAPS Proteome Database (LMP013907). Gene ID 707141. UniProt G7NQI3.

Alternate names: CDP-diacylglycerol--inositol 3-phosphatidyltransferase; CDP-diacylglycerol--inositol 3-phosphatidyltransferase (phosphatidylinositol synthase);
Map Location: chromosome:20
Similarity: Belongs to the CDP-alcohol phosphatidyltransferase class-I family.
KEGG pathways: Glycerophospholipid metabolism; Inositol phosphate metabolism; Metabolic pathways; Phosphatidylinositol signaling system
GO function: phosphotransferase activity, for other substituted phosphate groups (IEA)
GO process: phospholipid biosynthetic process (IEA)
GO component: membrane (IEA)
Domains: CDP-alcohol phosphatidyltransferase; CDP-diacylglycerol-inositol 3-phosphatidyltransferase, eukaryote